Organism: Homo sapiens

Ligands in cell-cell communication lists:
Acetylcholine (made or released through SLC10A4+CHAT): listed by CellPhoneDB v5; Signaling by Choline acetyltransferase; ligand-receptor
Acetylcholine (made or released through SLC18A3+CHAT): listed by CellPhoneDB v5; Signaling by Choline acetyltransferase; ligand-receptor
Acetylcholine (made or released through SLC5A7+CHAT): listed by CellPhoneDB v5; Signaling by Choline acetyltransferase; ligand-receptor
CHAT+SLC10A4: listed by OmniPath ligrecextra; PMID 25176177, 33674322
CHAT+SLC18A3: listed by OmniPath ligrecextra; PMID 33674322
CHAT+SLC5A7: listed by OmniPath ligrecextra; PMID 33674322
SLC10A4+SLC10A4+CHAT: listed by CellChatDB v2; Ach signalling; non-protein signaling; PMID 33674322, 25176177
SLC18A3+CHAT: listed by CellChatDB v2; Ach signalling; non-protein signaling; PMID 33674322
SLC5A7+CHAT: listed by CellChatDB v2; Ach signalling; non-protein signaling; PMID 33674322

Receptor: CHRNA1+CHRNB1+CHRND+CHRNG